Organism: Escherichia coli O9:H4 (strain HS)

Sub-pathway: 3-deoxy-D-manno-octulosonate from D-ribulose 5-phosphate
Step 2 of 3: 2-dehydro-3-deoxyphosphooctonate aldolase, gene kdsA (EcHS_A1320), UniProt A7ZZF1, EC 2.5.1.55
  D-arabinose 5-phosphate + phosphoenolpyruvate + H2O = 3-deoxy-alpha-D-manno-2-octulosonate-8-phosphate + phosphate [RHEA:14053]
  Location: Cytoplasm
  Evidence for the pathway: by sequence model

Pathway: 3-deoxy-D-manno-octulosonate biosynthesis (carbohydrate biosynthesis) in Escherichia coli O9:H4 (strain HS).
